RHEA:71143: 3-hydroxyhispidin + O2 = (E)-caffeoylpyruvate + hnu + CO2

Participants:
- 3-hydroxyhispidin [3-hydroxyhispidin(1−)]: CHEBI:190289; formula C13H9O6, charge -1; SMILES O=c1oc(/C=C/c2ccc(O)c(O)c2)cc([O-])c1O
- O2 [dioxygen]: CHEBI:15379; formula O2, charge 0; SMILES O=O
- (E)-caffeoylpyruvate: CHEBI:190290; formula C12H9O6, charge -1; SMILES O=C(/C=C/c1ccc(O)c(O)c1)/C=C(/O)C(=O)[O-]
- hnu [photon]: CHEBI:30212
- CO2 [carbon dioxide]: CHEBI:16526; formula CO2, charge 0; SMILES O=C=O
Reaction SMILES (left to right): O=C1OC(/C=C/C2=CC(O)=C(O)C=C2)=CC([O-])=C1O.O=O>>O=C(/C=C/C1=CC(O)=C(O)C=C1)/C=C(/O)C(=O)[O-].O=C=O
Status: approved, chemically balanced.
Comment: Multi-step reaction: RHEA:71147 and RHEA:71151

Enzymes curated in Swiss-Prot (4 proteins, 4 organisms):
- Neonothopanus nambi (Agaricus nambi): luz, Luciferase (A0A3G9JYH7; physiological direction left-to-right; experimental; PMID:28508049)
- Armillaria gallica (Bulbous honey fungus) (Armillaria bulbosa): luz, Luciferase (A0A2H3E985; physiological direction left-to-right; by similarity)
- Armillaria mellea (Honey mushroom) (Agaricus melleus): luz, Luciferase (A0A3G9JTR4; physiological direction left-to-right; by similarity)
- Armillaria ostoyae (Armillaria root rot fungus): luz, Luciferase (A0A3G9K3N1; physiological direction left-to-right; by similarity)

Literature: PMID:30478037, PMID:28508049
